Organism: Homo sapiens

Receptors in cell-cell communication lists:
- F11R (Junctional adhesion molecule A): listed by Baccin 2019 (via LIANA), CellTalkDB, EMBRACE (via LIANA), LRdb, OmniPath ligrecextra, Ramilowski 2015, connectomeDB2020, iTALK; secreted ligand; literature supported; PMID 10877843
- OCLN (Occludin): listed by CellTalkDB, EMBRACE (via LIANA), LIANA consensus, LRdb, OmniPath ligrecextra, Ramilowski 2015, iTALK; putative; PMID 32196115
- TGFBR1 (TGF-beta receptor type-1): listed by CellTalkDB, EMBRACE (via LIANA), LIANA consensus, LRdb, OmniPath ligrecextra, Ramilowski 2015, iTALK; putative; PMID 32196115
- TGFBR2 (TGF-beta receptor type-2): listed by CellTalkDB, EMBRACE (via LIANA), LIANA consensus, LRdb, OmniPath ligrecextra, Ramilowski 2015, iTALK; putative; PMID 32196115

Ligand: CGN
Protein name: Cingulin